IgG2 - Ig lambda 3 immunoglobulin complex, constant regions
Organism: Homo sapiens
Complex Portal accession: CPX-6940
Also called: IgG antibody complex
Assembly: Heterotetramer

Membrane-bound or secreted glycoprotein produced by B lymphocytes. In the recognition phase of humoral immunity, the membrane-bound immunoglobulins serve as receptors which, upon binding of a specific antigen, trigger the clonal expansion and differentiation of B lymphocytes into immunoglobulin-secreting plasma cells. Secreted immunoglobulins (also known as antibodies) mediate the effector phase of humoral immunity, which results in the elimination of bound antigens. IgG occurs predominantly in secreted form and is responsible for longlasting humoral immunity.

Properties: Immunoglobulins consist of two heavy (H) and two light (L) chain subunits. All subunits both contain extracellular constant and variable domains; the variable domains are omitted from this entry as they are unique to each B cell. The antigen binding site is formed by three regions of sequence variability (the complementarity determining regions, or CDRs) of one heavy chain pairing with the three CDRs of its associated light chain. The variable domains are assembled by a process called V-(D)-J rearrangement and can then be subjected to somatic hypermutations which, after exposure to antigen and selection, allow affinity maturation for a particular antigen. Thus, each immunoglobulin has two antigen binding sites with remarkable affinity for a specific antigen.

Gene Ontology: plasma membrane (GO:0005886); adaptive immune response (GO:0002250); antigen binding (GO:0003823); immunoglobulin receptor binding (GO:0034987); IgG immunoglobulin complex (GO:0071735); B cell receptor signaling pathway (GO:0050853); extracellular space (GO:0005615)

Components:
IGHG2 (Immunoglobulin heavy constant gamma 2, UniProt P01859), 2 copies
IGLC3 (Immunoglobulin lambda constant 3, UniProt P0DOY3), 2 copies

Reactome: R-HSA-182629
Evidence: biological system reconstruction evidence based on inference from background scientific knowledge used in manual assertion (ECO:0005547)
References: PMID 20176268